Cofactor and Prosthetic Group Biosynthesis in Synechocystis sp. PCC 6803
Subsystem of iSynCJ816, a genome-scale metabolic model of Synechocystis sp. PCC 6803. It holds 78 reactions and 74 genes.
The model file names no subsystems; reactions are grouped by the subsystem or pathway that their identifiers have in BiGG, VMH, KEGG or MetaCyc, so a group may be only a fragment of its pathway.

- ATP C10H12N5O13P3 + L-Threonine → ADP C10H12N5O10P2 + H+ + L-Threonine O-3-phosphate in the cytosol. L threonine kinase (EC 2.7.1.177), encoded by SGL_RS16190. Rhea 33709, 33707; KEGG R06531; MetaNetX MNXR101251.
- H+ + L-Threonine O-3-phosphate → D-1-Aminopropan-2-ol O-phosphate + CO2 in the cytosol. L threonine phosphate decarboxylase (EC 4.1.1.81), encoded by SGL_RS06405. Rhea 11495, 11492; KEGG R06530; MetaNetX MNXR104843.
- Hydroxymethylbilane → H2O + Uroporphyrinogen III in the cytosol. Uroporphyrinogen-III synthase (EC 4.2.1.75), encoded by cobA. Rhea 18966, 18968; KEGG R03165; MetaNetX MNXR105139.
- 4 H+ + Uroporphyrinogen III → 4 CO2 + Coproporphyrinogen III in the cytosol. Uroporphyrinogen decarboxylase (uroporphyrinogen III) (EC 4.1.1.37), encoded by SGL_RS16675. Rhea 19868, 19865; KEGG R03197; MetaNetX MNXR105140.
- Coproporphyrinogen III + 2 H+ + O2 → 2 CO2 + 2 H2O + Protoporphyrinogen IX in the cytosol. Coproporphyrinogen oxidase (O2 required) (EC 1.3.3.3), encoded by SGL_RS03345. Rhea 18257, 18258; KEGG R03220; MetaNetX MNXR96880.
- 1.5 O2 + Protoporphyrinogen IX → 3 H2O + Protoporphyrin in the cytosol. Protoporphyrinogen oxidase (aerobic) (EC 1.3.3.4), encoded by prmC or hemJ. MetaNetX MNXR103128.
- Fe2+ + Protoporphyrin → 2 H+ + Protoheme C34H30FeN4O4 in the cytosol. Ferrochelatase (EC 4.99.1.1), encoded by SGL_RS15155. Rhea 22585, 22586; KEGG R00310; MetaNetX MNXR99471.
- Farnesyl diphosphate + H2O + Protoheme C34H30FeN4O4 ⇌ Heme O C49H56FeN4O5 + Diphosphate in the cytosol. Heme O synthase (EC 2.5.1.-), encoded by SGL_RS10195. Rhea 28073, 28070; KEGG R07411; MetaNetX MNXR100596.
- H2O + Heme O C49H56FeN4O5 ⇌ 4 H+ + Heme A C49H55FeN4O6 in the cytosol. Heme A synthase (EC 1.3), encoded by SGL_RS10200. KEGG R07412; MetaNetX MNXR100591.
- 2 S-Adenosyl-L-methionine + Coproporphyrinogen III → 2 CO2 + 2 5'-Deoxyadenosine + 2 L-Methionine + Protoporphyrinogen IX in the cytosol. Oxygen Independent coproporphyrinogen-III oxidase (EC 1.3.98.3, 1.3.99.22), encoded by hemN or SGL_RS05455. Rhea 15425, 15427; KEGG R06895; MetaNetX MNXR96881.
- 5'-Deoxyadenosine + H2O → 5'-deoxyribose + Adenine in the cytosol. 5'-deoxyadenosine nuclosidase, no gene assigned. Rhea 29862, 29860; MetaNetX MNXR95069.
- S-Adenosyl-L-methionine + Dethiobiotin + Sulfur ⇌ Biotin + 5'-Deoxyadenosine + H+ + L-Methionine in the cytosol. Biotin synthase (EC 2.8.1.6), encoded by SGL_RS07055. MetaNetX MNXR138149.
- 2 S-Adenosyl-L-methionine + Uroporphyrinogen III → 2 S-Adenosyl-L-homocysteine + Dihydrosirohydrochlorin + H+ in the cytosol. Uroporphyrinogen methyltransferase (EC 2.1.1.107), encoded by cobA. Rhea 32462, 32461; KEGG R03194; MetaNetX MNXR105137.
- GTP C10H12N5O14P3 + H2O → 2-Amino-4-hydroxy-6-(erythro-1,2,3-trihydroxypropyl)dihydropteridine triphosphate + Formate + H+ in the cytosol. GTP cyclohydrolase I (EC 3.5.4.16), encoded by folE. Rhea 17476, 17473; KEGG R00424; MetaNetX MNXR100453.
- 2-Amino-4-hydroxy-6-(erythro-1,2,3-trihydroxypropyl)dihydropteridine triphosphate + H2O → Dihydroneopterin monophosphate + H+ + Diphosphate in the cytosol. Dihydroneopterin triphosphate pyrophosphatase (EC 3.6.1.67), encoded by SGL_RS05605 or SGL_RS16030 or SGL_RS14875. Rhea 25302, 25305; KEGG R04638; MetaNetX MNXR97680.
- Dihydroneopterin monophosphate + H2O → Dihydroneopterin + Phosphate in the cytosol. Dihydroneopterin monophosphate dephosphorylase (EC 3.6.1.-), encoded by SGL_RS05605 or SGL_RS16030 or SGL_RS14875. Rhea 25308, 25309; KEGG R04621; MetaNetX MNXR126238.
- L-Aspartate + O2 → Hydrogen peroxide + H+ + Iminoaspartate in the cytosol. L-aspartate oxidase (EC 1.4.3.16), encoded by nadB. Rhea 25879, 25878; KEGG R00481; MetaNetX MNXR96094.
- Dihydroxyacetone phosphate + Iminoaspartate → 2 H2O + Phosphate + Quinolinate in the cytosol. Quinolinate synthase (EC 2.5.1.72), encoded by nadA. Rhea 25889, 25891; KEGG R04292; MetaNetX MNXR103400.
- 2 H+ + 5-Phospho-alpha-D-ribose 1-diphosphate + Quinolinate → CO2 + Nicotinate D-ribonucleotide + Diphosphate in the cytosol. Nicotinate-nucleotide diphosphorylase (carboxylating) (EC 2.4.2.19), encoded by SGL_RS11305. Rhea 12735, 12733; KEGG R03348; MetaNetX MNXR101980.
- ATP C10H12N5O13P3 + NAD+ → ADP C10H12N5O10P2 + H+ + NADP+ in the cytosol. NAD kinase (EC 2.7.1.23), encoded by SGL_RS09345 or SGL_RS12025. Rhea 18631, 18632; KEGG R00104; MetaNetX MNXR101882.
- 3-Methyl-2-oxobutanoate + H2O + 5,10-Methylenetetrahydrofolate → 2-Dehydropantoate + 5,6,7,8-Tetrahydrofolate in the cytosol. 3-methyl-2-oxobutanoate hydroxymethyltransferase (EC 2.1.2.11), encoded by panB. Rhea 11824, 11827; KEGG R01226; MetaNetX MNXR101702.
- 2-Dehydropantoate + H+ + NADPH → NADP+ + (R)-Pantoate in the cytosol. 2-dehydropantoate 2-reductase (EC 1.1.1.169), encoded by ilvC. Rhea 16233, 16234; KEGG R02472; MetaNetX MNXR97779.
- Beta-Alanine + ATP C10H12N5O13P3 + (R)-Pantoate → AMP C10H12N5O7P + H+ + (R)-Pantothenate + Diphosphate in the cytosol. Pantothenate synthase (EC 6.3.2.1), encoded by SGL_RS10105. Rhea 10914, 10913; KEGG R02473; MetaNetX MNXR102345.
- ATP C10H12N5O13P3 + (R)-Pantothenate → D-4'-Phosphopantothenate + ADP C10H12N5O10P2 + H+ in the cytosol. Pantothenate kinase (EC 2.7.1.33), encoded by SGL_RS09870. Rhea 16376, 16375; KEGG R03018; MetaNetX MNXR103050.
- D-4'-Phosphopantothenate + CTP C9H12N3O14P3 + L-Cysteine → N-((R)-4-Phosphopantothenoyl)-L-cysteine + CMP C9H12N3O8P + H+ + Diphosphate in the cytosol. Phosphopantothenate-cysteine ligase (EC 6.3.2.5), encoded by coaBC. Rhea 19399, 19400; KEGG R04231; MetaNetX MNXR103119.
- N-((R)-4-Phosphopantothenoyl)-L-cysteine + H+ → CO2 + Pantetheine 4'-phosphate in the cytosol. Phosphopantothenoylcysteine decarboxylase (EC 4.1.1.36), encoded by coaBC. Rhea 16793, 16796; KEGG R03269; MetaNetX MNXR103098.
- ATP C10H12N5O13P3 + H+ + Pantetheine 4'-phosphate ⇌ Dephospho-CoA + Diphosphate in the cytosol. Pantetheine-phosphate adenylyltransferase (EC 2.7.7.3), encoded by coaD. Rhea 19803, 19802; KEGG R03035; MetaNetX MNXR95892.
- ATP C10H12N5O13P3 + Dephospho-CoA → ADP C10H12N5O10P2 + CoA + H+ in the cytosol. Dephospho-CoA kinase (EC 2.7.1.24), encoded by SGL_RS16940. Rhea 18248, 18245; KEGG R00130; MetaNetX MNXR97762.
- 7,8-Dihydrofolate + H+ + NADPH ⇌ NADP+ + 5,6,7,8-Tetrahydrofolate in the cytosol. Dihydrofolate reductase (EC 1.5.1.3), encoded by folP. Rhea 15010, 15009; KEGG R00939; MetaNetX MNXR97401.
- L-Aspartate + H+ → Beta-Alanine + CO2 in the cytosol. Aspartate 1-decarboxylase (EC 4.1.1.15, 4.1.1.11), encoded by SGL_RS14880 or SGL_RS04385. Rhea 19500, 19499; KEGG R00489; MetaNetX MNXR96077.
- Isopentenyl diphosphate ⇌ Dimethylallyl diphosphate in the cytosol. Isopentenyl-diphosphate D-isomerase (EC 5.3.3.2), encoded by SGL_RS11230. Rhea 23286, 23287; KEGG R01123; MetaNetX MNXR100796.
- Dimethylallyl diphosphate + Isopentenyl diphosphate → Geranyl diphosphate + Diphosphate in the cytosol. Dimethylallyltranstransferase (EC 2.5.1.1), encoded by SGL_RS02445. Rhea 22410, 22409; KEGG R01658; MetaNetX MNXR97512.
- Geranyl diphosphate + Isopentenyl diphosphate → Farnesyl diphosphate + Diphosphate in the cytosol. Geranyltranstransferase (EC 2.5.1.10), encoded by SGL_RS02445. Rhea 19361, 19364; KEGG R02003; MetaNetX MNXR99634.
- 2-Methyl-4-amino-5-hydroxymethylpyrimidine diphosphate + 4-Methyl-5-(2-phosphoethyl)-thiazole + H+ → Diphosphate + Thiamin monophosphate in the cytosol. Thiamine-phosphate diphosphorylase (EC 2.5.1.3), encoded by SGL_RS03970. Rhea 22328, 22329; KEGG R03223; MetaNetX MNXR104908.
- ATP C10H12N5O13P3 + Thiamin monophosphate ⇌ ADP C10H12N5O10P2 + Thiamine diphosphate in the cytosol. Thiamine-phosphate kinase (EC 2.7.4.16), encoded by SGL_RS03020. Rhea 15913, 15916; KEGG R00617; MetaNetX MNXR104907.
- 2-Oxoglutarate + H+ + Thiamine diphosphate → CO2 + Succinate semialdehyde-thiamin diphosphate anion in the cytosol. 2-oxoglutarate decarboxylase (EC 4.1.1.71), encoded by menD. MetaNetX MNXR102244.
- Isochorismate + Succinate semialdehyde-thiamin diphosphate anion → 2-Succinyl-6-hydroxy-2,4-cyclohexadiene-1-carboxylate + Pyruvate + Thiamine diphosphate in the cytosol. 2-succinyl-6-hydroxy-2,4-cyclohexadiene 1-carboxylate synthase, encoded by menD. MetaNetX MNXR134497.
- 2-Succinyl-6-hydroxy-2,4-cyclohexadiene-1-carboxylate → H2O + O-Succinylbenzoate in the cytosol. O-succinylbenzoate-CoA synthase (EC 4.2.1.113), encoded by menC. Rhea 10196, 10199; KEGG R04031; MetaNetX MNXR108605.
- ATP C10H12N5O13P3 + CoA + O-Succinylbenzoate → AMP C10H12N5O7P + Diphosphate + O-Succinylbenzoyl-CoA in the cytosol. O-succinylbenzoate-CoA ligase (EC 6.2.1.26), encoded by SGL_RS14105. Rhea 17012, 17011; KEGG R04030; MetaNetX MNXR104612.
- Glyceraldehyde 3-phosphate + H+ + Pyruvate → CO2 + 1-deoxy-D-xylulose 5-phosphate in the cytosol. 1-deoxy-D-xylulose 5-phosphate synthase (EC 2.2.1.7), encoded by SGL_RS04515. Rhea 12605, 12607; KEGG R05636; MetaNetX MNXR97831.
- 1-deoxy-D-xylulose 5-phosphate + H+ + NADPH → 2-C-methyl-D-erythritol 4-phosphate + NADP+ in the cytosol. 1-deoxy-D-xylulose reductoisomerase (EC 1.1.1.267), encoded by dxr. Rhea 13720, 13717; KEGG R05688; MetaNetX MNXR97830.
- 2-C-methyl-D-erythritol 4-phosphate + CTP C9H12N3O14P3 + H+ → 4-(cytidine 5'-diphospho)-2-C-methyl-D-erythritol + Diphosphate in the cytosol. 2-C-methyl-D-erythritol 4-phosphate cytidylyltransferase (EC 2.7.7.60), encoded by SGL_RS11415. Rhea 13430, 13429; KEGG R05633; MetaNetX MNXR96807.
- 4-(cytidine 5'-diphospho)-2-C-methyl-D-erythritol + ATP C10H12N5O13P3 → 2-phospho-4-(cytidine 5'-diphospho)-2-C-methyl-D-erythritol + ADP C10H12N5O10P2 + H+ in the cytosol. 4-(cytidine 5'-diphospho)-2-C-methyl-D-erythritol kinase (EC 2.7.1.148), encoded by SGL_RS02315. Rhea 18437, 18440; KEGG R05634; MetaNetX MNXR96558.
- 2-phospho-4-(cytidine 5'-diphospho)-2-C-methyl-D-erythritol → 2-C-methyl-D-erythritol 2,4-cyclodiphosphate + CMP C9H12N3O8P in the cytosol. 2-C-methyl-D-erythritol 2,4-cyclodiphosphate synthase (EC 4.6.1.12), encoded by SGL_RS06450. Rhea 23864, 23867; KEGG R05637; MetaNetX MNXR101424.
- Chorismate → 4-Hydroxybenzoate + Pyruvate in the cytosol. Chorismate pyruvate lyase (EC 4.1.3.40), encoded by SGL_RS05860. Rhea 16508, 16505; KEGG R01302; MetaNetX MNXR96711.
- Chorismate ⇌ Isochorismate in the cytosol. Isochorismate synthase (EC 5.4.4.2), encoded by menD or SGL_RS09915. Rhea 18986, 18985; KEGG R01717; MetaNetX MNXR100784.
- 2-Oxoglutarate + H+ + Isochorismate → 2-succinyl-5-enolpyruvyl-6-hydroxy-3-cyclohexene-1-carboxylate + CO2 in the cytosol. 2-succinyl-5-enolpyruvyl-6-hydroxy-3-cyclohexene-1-carboxylate synthase (EC 2.2.1.9), encoded by menD. Rhea 25593, 25596; KEGG R08165; MetaNetX MNXR104329.
- 2-succinyl-5-enolpyruvyl-6-hydroxy-3-cyclohexene-1-carboxylate → 2-Succinyl-6-hydroxy-2,4-cyclohexadiene-1-carboxylate + Pyruvate in the cytosol. 2-succinyl-6-hydroxy-2,4-cyclohexadiene 1-carboxylate synthase (EC 4.2.99.20), encoded by SGL_RS04775. Rhea 25598, 25600; KEGG R08166; MetaNetX MNXR111742.
- O2 + Pyridoxine 5'-phosphate → Hydrogen peroxide + Pyridoxal 5'-phosphate in the cytosol. Pyridoxine 5'-phosphate oxidase (EC 1.4.3.5), encoded by pdxH. Rhea 15151, 15149; KEGG R00278; MetaNetX MNXR102438.
- Adenosyl cobyrinate diamide + 4 ATP C10H12N5O13P3 + 4 L-Glutamine + 4 H2O → Adenosyl-cobyric acid + 4 ADP C10H12N5O10P2 + 4 L-Glutamate + 4 H+ + 4 Phosphate in the cytosol. Adenosylcobyric acid synthase (glutamine-hydrolysing) (EC 6.3.5.10), encoded by cobQ. MetaNetX MNXR95441.
- ATP C10H12N5O13P3 + L-Glutamate + TRNA (Glu) → AMP C10H12N5O7P + L-Glutamyl-tRNA(Glu) + Diphosphate in the cytosol. Glutamyl-tRNA synthetase (EC 6.1.1.17, 6.1.1.24), encoded by SGL_RS14665. KEGG R05578; MetaNetX MNXR100295.
- L-Glutamyl-tRNA(Glu) + H+ + NADPH → L-Glutamate 1-semialdehyde + NADP+ + TRNA (Glu) in the cytosol. Glutamyl-tRNA reductase (EC 1.2.1.70), encoded by hemA. KEGG R04109; MetaNetX MNXR100294.
- L-Glutamate 1-semialdehyde → 5-Amino-4-oxopentanoate in the cytosol. Glutamate-1-semialdehyde aminotransferase (EC 5.4.3.8), encoded by SGL_RS13390. Rhea 14265, 14267; KEGG R02272; MetaNetX MNXR99850.
- 2 5-Amino-4-oxopentanoate → 2 H2O + H+ + Porphobilinogen in the cytosol. Porphobilinogen synthase (EC 4.2.1.24), encoded by hemB. Rhea 24064, 24066; KEGG R00036; MetaNetX MNXR103095.
- ATP C10H12N5O13P3 + L-Cysteine + L-Glutamate → ADP C10H12N5O10P2 + Gamma-L-Glutamyl-L-cysteine + H+ + Phosphate in the cytosol. Gamma-glutamylcysteine synthetase (EC 6.3.2.2), encoded by gshA. Rhea 13285, 13287; KEGG R00894; MetaNetX MNXR100074.
- ATP C10H12N5O13P3 + Gamma-L-Glutamyl-L-cysteine + Glycine → ADP C10H12N5O10P2 + Reduced glutathione + H+ + Phosphate in the cytosol. Glutathione synthetase (EC 6.3.2.3), encoded by gshB. Rhea 13558, 13557; KEGG R00497; MetaNetX MNXR100450.
- 2 Reduced glutathione + NADP+ → Oxidized glutathione + H+ + NADPH in the cytosol. Glutathione oxidoreductase (EC 1.8.1.7), encoded by SGL_RS18325 and grxC and grxC. Rhea 11740, 11743; KEGG R00115; MetaNetX MNXR100098.
- ATP C10H12N5O13P3 + Dihydropteroate + L-Glutamate → ADP C10H12N5O10P2 + 7,8-Dihydrofolate + H+ + Phosphate in the cytosol. Dihydrofolate synthase (EC 6.3.2.12, 6.3.2.17), encoded by SGL_RS08710. Rhea 23585, 23587; KEGG R02237; MetaNetX MNXR140043.
- Adenosyl cobinamide phosphate + GTP C10H12N5O14P3 + H+ → Adenosine-GDP-cobinamide + Diphosphate in the cytosol. Adenosyl cobinamide phosphate guanyltransferase (EC 2.7.7.62), encoded by SGL_RS13535. Rhea 22712, 22715; KEGG R05222; MetaNetX MNXR95216.
- Adenosine-GDP-cobinamide + N1-(alpha-D-ribosyl)-5,6-dimethylbenzimidazole → Adenosylcobalamin + GMP C10H12N5O8P + H+ in the cytosol. Adenosylcobalamin 5'-phosphate synthase (EC 2.7.8.26), encoded by SGL_RS14280. KEGG R05223; MetaNetX MNXR95469.
- ATP C10H12N5O13P3 + CO2 + 7,8-Diaminononanoate → ADP C10H12N5O10P2 + Dethiobiotin + 3 H+ + Phosphate in the cytosol. Dethiobiotin synthase (EC 6.3.3.3), encoded by bioD. Rhea 15807, 15808; KEGG R03182; MetaNetX MNXR97180.
- L-Alanine + H+ + Pimeloyl-CoA ⇌ 8-Amino-7-oxononanoate + CO2 + CoA in the cytosol. 8-amino-7-oxononanoate synthase (EC 2.3.1.47), encoded by bioF. Rhea 20713, 20715; KEGG R03210; MetaNetX MNXR95854.
- H2O + NAD+ → ADPribose C15H21N5O14P2 + H+ + Nicotinamide in the cytosol. NAD nucleosidase (EC 3.5.1.-, 3.2.2.5, 3.2.2.6), no gene assigned. Rhea 16304, 16302; KEGG R00102; MetaNetX MNXR101888.
- ATP C10H12N5O13P3 + H+ + NMN C11H14N2O8P → NAD+ + Diphosphate in the cytosol. Nicotinamide-nucleotide adenylyltransferase (EC 2.7.7.18, 2.7.7.1), encoded by SGL_RS16030. Rhea 21361, 21362; KEGG R00137; MetaNetX MNXR95841.
- ATP C10H12N5O13P3 + Thiamin → ADP C10H12N5O10P2 + H+ + Thiamin monophosphate in the cytosol. Thiamine kinase (EC 2.7.1.89), no gene assigned. MetaNetX MNXR138875.
- 3-Octaprenyl-4-hydroxybenzoate + H+ → 2-Octaprenylphenol + CO2 in the cytosol. Octaprenyl-hydroxybenzoate decarboxylase (EC 4.1.1.98), encoded by SGL_RS03420 or SGL_RS02795. Rhea 27778, 27780; KEGG R04986; MetaNetX MNXR102201.
- Chorismate + L-Glutamine → 4-amino-4-deoxychorismate + L-Glutamate in the cytosol. 4-amino-4-deoxychorismate synthase (EC 2.6.1.85), encoded by SGL_RS10370. Rhea 11672, 11675; KEGG R01716; MetaNetX MNXR95440.
- 4-amino-4-deoxychorismate → 4-Aminobenzoate + H+ + Pyruvate in the cytosol. 4-aminobenzoate synthase (EC 4.1.3.38), encoded by SGL_RS07250. Rhea 16201, 16203; KEGG R05553; MetaNetX MNXR95436.
- D-Ribulose 5-phosphate → 3,4-dihydroxy-2-butanone 4-phosphate + Formate + H+ in the cytosol. 3,4-Dihydroxy-2-butanone-4-phosphate synthase (EC 4.1.99.12), encoded by ribA. KEGG R07281; MetaNetX MNXR97178.
- 4-(1-D-Ribitylamino)-5-aminouracil + 3,4-dihydroxy-2-butanone 4-phosphate → 6,7-Dimethyl-8-(1-D-ribityl)lumazine + 2 H2O + Phosphate in the cytosol. Riboflavin synthase (EC 2.5.1.9, 2.5.1.78), encoded by SGL_RS06985. KEGG R04457; MetaNetX MNXR97501.
- 2 6,7-Dimethyl-8-(1-D-ribityl)lumazine → 4-(1-D-Ribitylamino)-5-aminouracil + Riboflavin C17H20N4O6 in the cytosol. Riboflavin synthase (EC 2.5.1.9), encoded by ribE. Rhea 20773, 20774; KEGG R00066; MetaNetX MNXR103430.
- 5-Amino-6-(5'-phosphoribitylamino)uracil + H2O ⇌ 4-(1-D-Ribitylamino)-5-aminouracil + Phosphate in the cytosol. Pyrimidine phosphatase (EC 3.1.3.104, 3.1.3.-), encoded by sixA. Rhea 25197, 25200; KEGG R07280; MetaNetX MNXR96145.
- ATP C10H12N5O13P3 + Riboflavin C17H20N4O6 → ADP C10H12N5O10P2 + FMN C17H19N4O9P + H+ in the cytosol. Riboflavin kinase (EC 2.7.1.26), encoded by ribF. Rhea 14360, 14359; KEGG R00549; MetaNetX MNXR103429.
- 2 Cob(II)yrinate a,c diamide + Reduced FMN ⇌ 2 Cob(I)yrinate a,c diamide + FMN C17H19N4O9P + 2 H+ in the cytosol. Cob(II)yrinic acid a,c-diamide reductase (fmn-dependent) (EC 1.16.8.1), encoded by SGL_RS13365. Rhea 24302, 24300; KEGG R05218; MetaNetX MNXR96984.
- ATP C10H12N5O13P3 + FMN C17H19N4O9P + H+ → FAD + Diphosphate in the cytosol. FMN adenylyltransferase (EC 2.7.7.2), encoded by ribF. Rhea 17239, 17240; KEGG R00161; MetaNetX MNXR95501.
- FMN C17H19N4O9P + H+ + NADPH ⇌ Reduced FMN + NADP+ in the cytosol. FMN reductase (EC 1.5.1.38, 1.5.1.39, 1.5.1.-), encoded by SGL_RS11360. Rhea 21625, 50759; KEGG R05706; MetaNetX MNXR99597.
- 5-Amino-6-(5'-phosphoribosylamino)uracil + H+ + NADPH → 5-Amino-6-(5'-phosphoribitylamino)uracil + NADP+ in the cytosol. 5-amino-6-(5-phosphoribosylamino)uracil reductase (EC 1.1.1.193), encoded by ribD. Rhea 17848, 17846; KEGG R03458; MetaNetX MNXR95898.
- H2O + O2 + Pyridoxamine 5'-phosphate → Hydrogen peroxide + Ammonium + Pyridoxal 5'-phosphate in the cytosol. Pyridoxamine 5'-phosphate oxidase (EC 1.4.3.5), encoded by pdxH. Rhea 15818, 15819; KEGG R00277; MetaNetX MNXR103355.